D-erythrulose 4-kinase
EC 2.7.1.210
Class: Transferases > Transferring phosphorus-containing groups > Phosphotransferases with an alcohol group as acceptor
Systematic name: ATP:D-erythrulose 4-phosphotransferase
Also called: derK (gene name)

[Reaction]
  ATP + D-erythrulose = ADP + D-erythrulose 4-phosphate

[Reactions in KEGG]
  ATP + D-Erythrulose <=> ADP + D-Erythrulose 4-phosphate (R11461)

[Substrates]
  ATP; D-erythrulose

[Products]
  ADP; D-erythrulose 4-phosphate

[Comment]
  The enzyme, characterized from the bacterium Mycobacterium smegmatis, participates in the degradation of erythritol and D-threitol.

[Orthologs]
  D-erythrulose 4-kinase (derK, K20902)

[History]
  EC 2.7.1.210 created 2016

[References]
  Huang H et al. A General Strategy for the Discovery of Metabolic Pathways: d-Threitol, l-Threitol, and Erythritol Utilization in Mycobacterium smegmatis. J Am Chem Soc 137:14570-3 (2015) PMID:26560079
